Text mining of the figure suggests these Homo sapiens genes: 100187907, NFATC1, WNT3A

Caption: (A) A significant positive correlation was observed between osteoclast activity and cartilage degeneration. A significant negative correlation was observed between osteoclast activity and subchondral bone recovery. Subchondral bone recovery negatively correlated with cartilage degeneration. (B) Proposed molecular mechanism of knee loading suppresses osteoclastogenesis by Wnt signaling pathway.
Paper: Knee loading inhibits osteoclast lineage in a mouse model of osteoarthritis. Xinle Li, et al. Sci Rep. 2016;6:24668. PMC4834538, Figure 7
Pathway figure: Knee loading inhibits osteoclast lineage in a mouse model of osteoarthritis
